Lymphangioma
KEGG disease H01471
Category: Neoplasm

Lymphangiomas are congenital malformations of the lymphatic system, which is located mostly on the head and neck region. The lesions consist of dilated endothelium-lined spaces that vary in size from microscopic channels (cavernous lymphangioma) to large cysts (cystic hygroma). Although histologically benign, these lesions may expand into surrounding tissues and/or infiltrate vital structures similar to malignancies, sometimes causing life-threatening complications. The etiology of lymphangioma is not certain. The presence of lymphatic endothelial cell (LEC)-specific markers on the endothelial lining of lymphangiomas (e.g. the transcription factor Prox1) indicates that the neoplasm may result from transformed LECs and/or stromal cells. This transformation is modulated by VEGF-C, a specific lymphatic endothelial growth factor, and its receptor VEGFR-3.

[Genes]
- VEGFR-3 (overexpression) (fms related receptor tyrosine kinase 4)

[Pathways]
- MAPK signaling pathway (hsa04010)

[Classification]
- Human diseases in ICD-11 classification > 02 Neoplasms > Benign neoplasms, except of lymphoid, haematopoietic, central nervous system or related tissues > Benign mesenchymal neoplasms > 2E81  Benign vascular neoplasms

[Cross-references]
- ICD-11: 2E81.1
- MeSH: D008202

[References]
- Ogita S et al. OK-432 therapy for lymphangioma in children: why and how does it work? J Pediatr Surg 31:477-80 (1996) PMID:8801295
- Ogita S et al. OK-432 therapy in 64 patients with lymphangioma. J Pediatr Surg 29:784-5 (1994) PMID:8078021
- Ji RC et al. Multiple expressions of lymphatic markers and morphological evolution of newly formed lymphatics in lymphangioma and lymph node lymphangiogenesis. Microvasc Res 80:195-201 (2010) doi:10.1016/j.mvr.2010.04.002
- Norgall S et al. Elevated expression of VEGFR-3 in lymphatic endothelial cells from lymphangiomas. BMC Cancer 7:105 (2007) doi:10.1186/1471-2407-7-105
- Laranne J et al. OK-432 (Picibanil) therapy for lymphangiomas in children. Eur Arch Otorhinolaryngol 259:274-8 (2002) PMID:12107533 [drug]
- Oosthuizen JC et al. Lymphatic malformations: a proposed management algorithm. Int J Pediatr Otorhinolaryngol 74:398-403 (2010) PMID:20170968 [drug]
